Curated chemical-gene interactions, Comparative Toxicogenomics Database
Organism: Homo sapiens

The compound results in decreased activity of protein:
- CYP1A2, CYP2C19, CYP2C9 (PMID 11124226)

The compound results in increased phosphorylation of protein:
- MAPK1, MAPK3, MAPK8 (PMID 31629065)

The compound results in increased cleavage of protein:
- CASP3 (PMID 31629065)

The compound results in increased activity of protein:
- CYP1A1 (PMID 12451431)

Interactions in context:
- [CYP1A1 protein results in increased metabolism of Amodiaquine] which results in increased abundance of the compound (PMID 31629065)
- [CYP1A2 protein results in increased metabolism of Amodiaquine] which results in increased abundance of the compound (PMID 31629065)
- [CYP1B1 protein results in increased metabolism of Amodiaquine] which results in increased abundance of the compound (PMID 31629065)
- [CYP2A13 protein results in increased metabolism of Amodiaquine] which results in increased abundance of the compound (PMID 31629065)
- [CYP2A6 protein results in increased metabolism of Amodiaquine] which results in increased abundance of the compound (PMID 31629065)
- [CYP2B6 protein results in increased metabolism of Amodiaquine] which results in increased abundance of the compound (PMID 31629065)
- [CYP2C18 protein results in increased metabolism of Amodiaquine] which results in increased abundance of the compound (PMID 31629065)
- [CYP2C19 protein results in increased metabolism of Amodiaquine] which results in increased abundance of the compound (PMID 31629065)
- CYP2C8 protein results in increased chemical synthesis of the compound (PMID 15155557, 28478157)
- [CYP2C8 protein results in increased metabolism of Amodiaquine] which results in increased abundance of and results in increased secretion of the compound (PMID 31629065)
- [CYP2C8 protein results in increased metabolism of Amodiaquine] which results in increased abundance of the compound (PMID 17286541)
- [CYP2C8 protein results in increased metabolism of Amodiaquine] which results in increased chemical synthesis of the compound (PMID 28478157)
- CYP2C8 protein results in increased metabolism of the compound (PMID 28478157)
- CYP2C9 protein results in increased metabolism of the compound (PMID 28478157)
- [CYP2D6 protein results in increased metabolism of Amodiaquine] which results in increased abundance of the compound (PMID 31629065)
- CYP2D6 protein results in increased metabolism of the compound (PMID 28478157)
- [CYP2E1 protein results in increased metabolism of Amodiaquine] which results in increased abundance of the compound (PMID 31629065)
- [CYP3A4 protein results in increased metabolism of Amodiaquine] which results in increased abundance of and results in increased secretion of the compound (PMID 31629065)
- CYP3A4 protein results in increased metabolism of the compound (PMID 28478157)
- [CYP3A5 protein results in increased metabolism of Amodiaquine] which results in increased abundance of the compound (PMID 31629065)
- [CYP3A7 protein results in increased metabolism of Amodiaquine] which results in increased abundance of the compound (PMID 31629065)
- [GSTA2 protein co-treated with Glutathione] results in increased metabolism of the compound (PMID 28478157)
- [GSTA4 protein co-treated with Glutathione] results in increased metabolism of the compound (PMID 28478157)
- [GSTM2 protein co-treated with Glutathione] results in increased metabolism of the compound (PMID 28478157)
- [GSTM4 protein co-treated with Glutathione] results in increased metabolism of the compound (PMID 28478157)
- [GSTP1 protein co-treated with Glutathione] results in increased metabolism of the compound (PMID 28478157)
- NQO1 protein results in increased reduction of and results in decreased glutathionylation of the compound metabolite (PMID 29281794)
- NQO2 protein results in increased reduction of and results in decreased glutathionylation of the compound metabolite (PMID 29281794)

Effects on cell and tissue processes:
- the compound results in increased apoptotic process, in Hep G2 Cells (PMID 31629065)
- the compound results in decreased cellular metabolic process, in Hep G2 Cells (PMID 31629065)
- the compound results in increased cysteine-type endopeptidase activity involved in apoptotic process, in Hep G2 Cells (PMID 31629065)
- Dicumarol inhibits the reaction [NQO1 protein inhibits the reaction [[[GSTP1 protein co-treated with Glutathione] results in increased metabolism of the compound] which results in increased glutathione derivative biosynthetic process]], in Microsomes, Liver (PMID 28478157)
- [[GSTA2 protein co-treated with Glutathione] results in increased metabolism of the compound] which results in increased glutathione derivative biosynthetic process, in Microsomes, Liver (PMID 28478157)
- [[GSTA4 protein co-treated with Glutathione] results in increased metabolism of the compound] which results in increased glutathione derivative biosynthetic process, in Microsomes, Liver (PMID 28478157)
- [[GSTM2 protein co-treated with Glutathione] results in increased metabolism of the compound] which results in increased glutathione derivative biosynthetic process, in Microsomes, Liver (PMID 28478157)
- [[GSTM4 protein co-treated with Glutathione] results in increased metabolism of the compound] which results in increased glutathione derivative biosynthetic process, in Microsomes, Liver (PMID 28478157)
- [[GSTP1 protein co-treated with Glutathione] results in increased metabolism of the compound] which results in increased glutathione derivative biosynthetic process, in Microsomes, Liver (PMID 28478157)
- NQO1 protein inhibits the reaction [[[GSTP1 protein co-treated with Glutathione] results in increased metabolism of the compound] which results in increased glutathione derivative biosynthetic process], in Microsomes, Liver (PMID 28478157)
- the compound results in increased necrotic cell death, in Hep G2 Cells (PMID 31629065)

Compound: desethylamodiaquine (MeSH C047386)
